iSSON_1240: Lipopolysaccharide Biosynthesis Recycling
Organism: Shigella sonnei Ss046
2 reactions and 6 genes.

- Periplasmic lipid A binding protein + 1' Phosphoethanolamin lipidIVa => 1' Phosphoethanolamin lipidIVa in the periplasm. Phosphoethanolamine lipid IVa transport via vector periplasm to extracellular, encoded by (yhbG [SSON_3349] and yjgP [SSON_4446] and yjgQ [SSON_4447]) or (yhbG [SSON_3349] and yjgP [SSON_4446] and yjgQ [SSON_4447] and yrbK [SSON_3347]). MetaNetX MNXR138264.
- 1' Phosphoethanolamin lipidIVa [periplasm] => Periplasmic lipid A binding protein [periplasm] + 1' Phosphoethanolamin lipidIVa [extracellular space]. Phosphoethanolamine lipid IVa transport via vector periplasm to extracellular, encoded by imp [SSON_0062] and rlpB [SSON_0595]. MetaNetX MNXR138265.